Regulon: gpuR regulon
Organism: Pseudomonas aeruginosa PAO1
Source: Abasy Atlas
Regulator gene: PA0289, transcriptional activator GpuR

Activated targets (3):
- gpuR (PA0289), transcriptional activator GpuR: strong evidence
- gpuP (PA0287), 3-guanidinopropionate transporter: strong evidence
- gpuA (PA0288), 3-guanidinopropionase: strong evidence
